Organism: Bos taurus
Type: enzyme
General function: Energy production and conversion
Specific function: Required for assembly and activity of the vacuolar ATPase. Potential role in differential targeting and regulation of the enzyme for a specific organelle (By similarity).

Associated metabolites:
Hydrogen

Protein: V-type proton ATPase 116 kDa subunit a isoform 1 (gene ATP6V0A1, UniProt Q29466, BMDBP00752)